TOPORS (TOP1 binding arginine/serine rich protein, E3 ubiquitin ligase)
Homo sapiens, UbiBrowser, known E3 ligase substrates

E3 family: RING

Substrates (3):
- NKX3-1 (NK3 homeobox 1): NKX3.1 can be ubiquitinated by TOPORS in vitro and in vivo, and overexpression of TOPORS leads to NKX3.1 proteasomal degradation in prostate cancer cells; PMID 18077445
- TP53 (tumor protein p53): It has been suggested that measles virus phosphoprotein may inhibit ubiquitination of Pirh2, which has been reported to be overexpressed in lung carcinoma and is responsible for degrading the cell cycle regulator p53; PMID 19895323
- H2AX (H2A.X variant histone): In vitro assays for ubiquitination revealed that TOPORS functions as a novel E3 ligase for H2AX ubiquitination; PMID 22972498
